A lipid-related gene of Drosophila melanogaster (LIPID MAPS Proteome Database).

Similarity: Belongs to the small heat shock protein (HSP20) family. {ECO:0000255 PROSITE-ProRule:PRU00285}.
Reactome pathways: AUF1 (hnRNP D0) destabilizes mRNA; Gene Expression; Regulation of mRNA stability by proteins that bind AU-rich elements; VEGFA-VEGFR2 Pathway
GO process: protein lipidation (IMP); regulation of autophagy (IMP); regulation of translational initiation by eIF2 alpha phosphorylation (IMP); response to methotrexate (IEP)
Domains: Alpha crystallin/Heat shock protein; Alpha crystallin/Hsp20 domain; HSP20-like chaperone

Name of this entry: Hsp67Bc, Heat shock gene 67Bc (Drosophila melanogaster).